MNXR167146: alkylglycerophosphoethanolamine phosphodiesterase

Reaction: a 1-O-(1Z-alkenyl)-sn-glycero-3-phosphoethanolamine (MNXM1107282) + H2O (WATER) = a 1-O-(1Z-alkenyl)-sn-glycero-3-phosphate (MNXM1107813) + ethanolamine (MNXM218)
Not balanced or not checked.
EC numbers: 3.1.4.39 (alkylglycerophosphoethanolamine phosphodiesterase)

The same reaction in each source database:
- Rhea 36203: a 1-O-(1Z-alkenyl)-sn-glycero-3-phosphoethanolamine + H2O = a 1-O-(1Z-alkenyl)-sn-glycero-3-phosphate + ethanolamine + H(+)
